Organism: Salmonella paratyphi B (strain ATCC BAA-1250 / SPB7)

Sub-pathway: lipid IV(A) from (3R)-3-hydroxytetradecanoyl-[acyl-carrier-protein] and UDP-N-acetyl-alpha-D-glucosamine
Step 1 of 6: Acyl-[acyl-carrier-protein]--UDP-N-acetylglucosamine O-acyltransferase, gene lpxA (SPAB_00292), UniProt A9N0T1, EC 2.3.1.129
  a (3R)-hydroxyacyl-[ACP] + UDP-N-acetyl-alpha-D-glucosamine = a UDP-3-O-[(3R)-3-hydroxyacyl]-N-acetyl-alpha-D-glucosamine + holo-[ACP] [RHEA:67812]
  Location: Cytoplasm
  Evidence for the pathway: by sequence model
Step 2 of 6: UDP-3-O-acyl-N-acetylglucosamine deacetylase, gene lpxC (SPAB_00168), UniProt A9MZM5, EC 3.5.1.108
  a UDP-3-O-[(3R)-3-hydroxyacyl]-N-acetyl-alpha-D-glucosamine + H2O = a UDP-3-O-[(3R)-3-hydroxyacyl]-alpha-D-glucosamine + acetate [RHEA:67816]
  Cofactors: Zn(2+)
  Function: Catalyzes the hydrolysis of UDP-3-O-myristoyl-N-acetylglucosamine to form UDP-3-O-myristoylglucosamine and acetate, the committed step in lipid A biosynthesis.
  Evidence for the pathway: by sequence model
Step 4 of 6: UDP-2,3-diacylglucosamine hydrolase, gene lpxH (SPAB_03029), UniProt A9MW33, EC 3.6.1.54
  UDP-2-N,3-O-bis[(3R)-3-hydroxytetradecanoyl]-alpha-D-glucosamine + H2O = 2-N,3-O-bis[(3R)-3-hydroxytetradecanoyl]-alpha-D-glucosaminyl 1-phosphate + UMP + 2 H(+) [RHEA:25213]
  Cofactors: Mn(2+)
  Location: Cell inner membrane; Peripheral membrane protein; Cytoplasmic side
  Evidence for the pathway: by sequence model
Step 5 of 6: Lipid-A-disaccharide synthase, gene lpxB (SPAB_00293), UniProt A9N0T2, EC 2.4.1.182
  2-N,3-O-bis[(3R)-3-hydroxytetradecanoyl]-alpha-D-glucosaminyl 1-phosphate + UDP-2-N,3-O-bis[(3R)-3-hydroxytetradecanoyl]-alpha-D-glucosamine = lipid A disaccharide (E. coli) + UDP + H(+) [RHEA:22668]
  a lipid X + a UDP-2-N,3-O-bis[(3R)-3-hydroxyacyl]-alpha-D-glucosamine = a lipid A disaccharide + UDP + H(+) [RHEA:67828]
  Function: Condensation of UDP-2,3-diacylglucosamine and 2,3-diacylglucosamine-1-phosphate to form lipid A disaccharide, a precursor of lipid A, a phosphorylated glycolipid that anchors the lipopolysaccharide to the outer membrane of the cell.
  Evidence for the pathway: by sequence model
Step 6 of 6: Tetraacyldisaccharide 4'-kinase, gene lpxK (SPAB_02529), UniProt A9N7U7, EC 2.7.1.130
  a lipid A disaccharide + ATP = a lipid IVA + ADP + H(+) [RHEA:67840]
  Function: Transfers the gamma-phosphate of ATP to the 4'-position of a tetraacyldisaccharide 1-phosphate intermediate (termed DS-1-P) to form tetraacyldisaccharide 1,4'-bis-phosphate (lipid IVA).
  Evidence for the pathway: by sequence model

Pathway: lipid IV(A) biosynthesis (glycolipid biosynthesis) in Salmonella paratyphi B (strain ATCC BAA-1250 / SPB7).
